Molecular mechanisms by which APOE4 modulates the DAM/MGnD phenotype in microglia
The APOE–Microglia Axis in Alzheimer’s Disease: Functional Divergence and Therapeutic Perspectives—A Narrative Review. Aiwei Liu, et al. Brain Sci. 2025 Jul;15(7). PMC12293602, F1

Molecular mechanisms by which APOE4 modulates the DAM/MGnD phenotype in microglia. In neurodegenerative conditions, phosphatidylserine exposed by apoptotic neurons activates the TREM2 receptor on microglia, initiating downstream signaling cascades through its interaction with DAP12. This triggers two key pathways: (1) SYK kinase phosphorylation directly upregulates DAM/MGnD-related genes and (2) collaboration with the APOE signaling pathway promotes DAM/MGnD phenotype acquisition. However, APOE4 disrupts this process via multiple mechanisms: (1) upregulating miR-155 to suppress IFNγ signaling, thereby impairing DAM activation; (2) increasing the expression of the transcription factor Spi-1 (PU.1), which activates the ITGB8-TGF-β pathway to antagonize the pro-DAM effects of TREM2-APOE. Notably, APOEε4 neutrophils exacerbate this suppression by releasing IL-17F, which engages microglial IL-17RA receptors. Separately, the APOE-VCAM1 interaction has been shown to promote DAM/MGnD phenotype formation

Text mining of the figure suggests these Homo sapiens genes: VCAM1, SYK, IFNG, MTOR, GSK3B, TREM2
